Reaction: H2O + 5'-pppRNA <-> Phosphate + 5'-ppRNA (SABIO-RK)

Bamboo mosaic virus: RNA helicase (EC 3.6.4.13), O37174. Source: Mutational analysis of a helicase motif-based RNA 5'-triphosphatase/NTPase from bamboo mosaic virus (PMID 17585982).
  H2O + 5'-pppRNA => Phosphate + 5'-ppRNA; cofactor Mg2+; rate law Michaelis-Menten; recombinant; pH 7.5, 20 °C; Km(5'-pppRNA) 5.9e-05 ± 1.7e-05 M, concentration(unknown compound) 3.3e-07 M, concentration(5'-pppRNA) 1e-05 to 8e-05 M, kcat 0.075 ± 0.015 s^-1, concentration(Mg2+) 0.005 M
  H2O + 5'-pppRNA => Phosphate + 5'-ppRNA; cofactor Mg2+
  5'-pppRNA + H2O => 5'-ppRNA + Phosphate; cofactor Mg2+
  H2O + 5'-pppRNA => 5'-ppRNA + Phosphate; cofactor Mg2+
  5'-pppRNA + H2O => Phosphate + 5'-ppRNA; inhibited by AMP-PNP; cofactor Mg2+; rate law Competitive inhibition; recombinant; pH 7.5, 20 °C; concentration(unknown compound) 5e-08 M, Ki(AMP-PNP) 9.3e-05 M, concentration(AMP-PNP) 0 to 0.002 M, concentration(Mg2+) 0.005 M, concentration(5'-pppRNA) 5.8e-06 to 1.17e-05 M